Reaction: adenosine 3',5'-bisphosphate + CHONDROITIN-4-SULFATE = 3'-phosphoadenylyl sulfate + Chondroitin-N-acetyl-galactosamines
Not balanced or not checked.
Compounds:
- adenosine 3',5'-bisphosphate (MNXM1103458; chebi:58343), C10H11N5O10P2, charge -4, SMILES NC1=NC=NC2=C1N=CN2[C@@H]1O[C@H](COP(=O)([O-])[O-])[C@@H](OP(=O)([O-])[O-])[C@H]1O
- CHONDROITIN-4-SULFATE (MNXM499432; seedM:cpd22521), C54H78N3O50S2*3, charge -4, SMILES [*][NH2+][C@@H](CO[C@@H]1OC[C@@H](O[C@@H]2O[C@H](CO)[C@H](O)[C@H](O[C@@H]3O[C@H](CO)[C@H](O)[C@H](O[C@@H]4O[C@H](C(=O)[O-])[C@@H](O[C@@H]5O[C@H](CO)[C@H](OS(=O)(=O)[O-])[C@H](O[C@@H]6O[C@H](C(=O)[O-])[C@@H](O[C@@H]7O[C@H](CO)[C@H](OS(=O)(=O)[O-])[C@H](OC8O[C@H](C(=O)[O-])[C@@H](O[*])[C@H](O)[C@H]8O)[C@H]7NC(C)=O)[C@H](O)[C@H]6O)[C@H]5NC(C)=O)[C@H](O)[C@H]4O)[C@H]3O)[C@H]2O)[C@H](O)[C@H]1O)C([*])=O
- 3'-phosphoadenylyl sulfate (MNXM1104555; chebi:58339), C10H11N5O13P2S, charge -4, SMILES NC1=NC=NC2=C1N=CN2[C@@H]1O[C@H](COP(=O)([O-])OS(=O)(=O)[O-])[C@@H](OP(=O)([O-])[O-])[C@H]1O
- Chondroitin-N-acetyl-galactosamines (MNXM738279; seedM:cpd26718), C48H73N3O38*3, charge -1, SMILES [*][NH2+][C@@H](CO[C@@H]1OC[C@@H](O[C@@H]2O[C@H](CO)[C@H](O)[C@H](O[C@@H]3O[C@H](CO)[C@H](O)[C@H](O[C@@H]4O[C@H](C(=O)[O-])[C@@H](O[C@@H]5O[C@H](CO)[C@H](O)[C@H](O[C@@H]6O[C@H](C(=O)[O-])[C@@H](O[C@@H]7O[C@H](CO)[C@H](O)[C@H](O[*])[C@H]7NC(C)=O)[C@H](O)[C@H]6O)[C@H]5NC(C)=O)[C@H](O)[C@H]4O)[C@H]3O)[C@H]2O)[C@H](O)[C@H]1O)C([*])=O

The same reaction in each source database:
- ModelSEED: 3-phosphoadenylylsulfate + Chondroitin-N-acetyl-galactosamines = Adenosine 3-5-bisphosphate + H+ + CHONDROITIN-4-SULFATE

Names: chondroitin sulfotransferase; 3'-phosphoadenylyl-sulfate:chondroitin 4'-sulfotransferase; CHONDROITIN-4-SULFOTRANSFERASE-RXN.c; chondroitin 4-sulfotransferase; CHONDROITIN-4-SULFOTRANSFERASE-RXN.g
EC numbers: 2.8.2.5 (chondroitin 4-sulfotransferase)
Source identifiers: ModelSEED rxn19304, ModelSEED rxn19305
MetaNetX MNXR175365
